Reaction: 3 O2 + Protoporphyrinogen IX <-> 3 H2O2 + Protoporphyrin (SABIO-RK)
Rhea Reaction: 25576
MetaCyc Reaction: PROTOPORGENOXI-RXN

Aquifex aeolicus: protoporphyrinogen oxidase (EC 1.3.3.4), hemG (O67814). Source: A continuous fluorimetric assay for protoporphyrinogen oxidase by monitoring porphyrin accumulation (PMID 16039600).
  Protoporphyrinogen IX + O2 => H2O2 + Protoporphyrin; rate law Michaelis-Menten; recombinant; pH 8, 50 °C; Vmax 0.006667 ± 0.00015 M s^-1 M^-1, concentration(Protoporphyrinogen IX) 8e-07 to 1.06e-05 M, concentration(unknown compound) 5e-08 M, Km(Protoporphyrinogen IX) 1e-06 ± 1e-07 M
Bacillus subtilis: protoporphyrinogen oxidase (EC 1.3.3.4), cgoX (P32397). Source: A point mutation of valine-311 to methionine in Bacillus subtilis protoporphyrinogen oxidase does not greatly increase resistance to the diphenyl ether herbicide oxyfluorfen (PMID 12941291).
  O2 + Protoporphyrinogen IX => H2O2 + Protoporphyrin
  Protoporphyrinogen IX + O2 => Protoporphyrin + H2O2; rate law Michaelis-Menten; pH 7.4, 25 °C; concentration(Protoporphyrinogen IX) 2e-06 to 1e-05 M, kcat 0.235 s^-1, Km(Protoporphyrinogen IX) 3.2e-06 M
  O2 + Protoporphyrinogen IX => H2O2 + Protoporphyrin; inhibited by Oxyfluorfen
  Protoporphyrinogen IX + O2 => H2O2 + Protoporphyrin; inhibited by Oxyfluorfen; rate law Inhibition; pH 7.4, 25 °C; Ki(Oxyfluorfen) 1.1e-05 M, concentration(Oxyfluorfen) 0 to 1.5e-05 M, concentration(Protoporphyrinogen IX) 2e-06 to 1e-05 M
Bacillus subtilis: protoporphyrinogen oxidase (EC 1.3.3.4), cgoX (P32397). Source: A capillary electrophoresis assay for recombinant Bacillus subtilis protoporphyrinogen oxidase (PMID 18834852).
  O2 + Protoporphyrinogen IX => Protoporphyrin + H2O2; rate law Michaelis-Menten; recombinant; pH 7.5, 25 °C; concentration(unknown compound) 0.0082 mg/ml, Km(Protoporphyrinogen IX) 7e-06 ± 6e-07 M, Vmax 0.006333 ± 0.0003333 mol s^-1 g^-1, concentration(Protoporphyrinogen IX) 0 to 3.2e-05 M
  O2 + Protoporphyrinogen IX => H2O2 + Protoporphyrin; rate law Michaelis-Menten; recombinant; pH 7.5, 25 °C; Vmax 0.007 ± 0.0003333 mol s^-1 g^-1, concentration(unknown compound) 0.0082 mg/ml, Km(Protoporphyrinogen IX) 7.75e-06 ± 7.3e-07 M, concentration(Protoporphyrinogen IX) 0 to 3.2e-05 M
  O2 + Protoporphyrinogen IX => H2O2 + Protoporphyrin; inhibited by Acifluorfen; rate law Competitive inhibition; recombinant; pH 7.5, 25 °C; concentration(Protoporphyrinogen IX) 1.247e-05 M, concentration(unknown compound) 0.0082 mg/ml, Ki(Acifluorfen) 0.0001869 ± 9.3e-06 M, IC50(Acifluorfen) 0.0005194 ± 5.6e-06 M
  O2 + Protoporphyrinogen IX => Protoporphyrin + H2O2; inhibited by Acifluorfen; rate law Competitive inhibition; recombinant; pH 7.5, 25 °C; Ki(Acifluorfen) 0.0001937 ± 1.45e-05 M, concentration(unknown compound) 0.0095 mg/ml, IC50(Acifluorfen) 0.000631 M, concentration(Protoporphyrinogen IX) 1.75e-05 M
Bacillus subtilis: protoporphyrinogen oxidase (EC 1.3.3.4), cgoX (P32397). Source: Purification of and kinetic studies on a cloned protoporphyrinogen oxidase from the aerobic bacterium Bacillus subtilis (PMID 9784236).
  O2 + Protoporphyrinogen IX => H2O2 + Protoporphyrin; cofactor FAD; rate law Michaelis-Menten; recombinant; pH 8.7; concentration(FAD) 5e-06 M, Km(Protoporphyrinogen IX) 1e-06 ± 1.5e-07 M, concentration(Protoporphyrinogen IX) 5e-07 to 1.5e-05 M, kcat/Km(Protoporphyrinogen IX) 3667 M^-1 s^-1, Vmax 6.167e-08 ± 2.5e-09 mol s^-1 g^-1, kcat 0.003167 ± 0.0005 s^-1
  O2 + Protoporphyrinogen IX => H2O2 + Protoporphyrin; inhibited by Bilirubin; cofactor FAD
  Protoporphyrinogen IX + O2 => H2O2 + Protoporphyrin; inhibited by Biliverdin; cofactor FAD
  Protoporphyrinogen IX + O2 => H2O2 + Protoporphyrin; inhibited by Hemin; cofactor FAD
  Protoporphyrinogen IX + O2 => Protoporphyrin + H2O2; inhibited by Hemin; cofactor FAD; rate law Competitive inhibition; recombinant; pH 8.7; concentration(FAD) 5e-06 M, concentration(Protoporphyrinogen IX) 5e-07 ± 1.5e-05 M, concentration(Hemin) 2e-06 ± 8e-06 M, Km(Protoporphyrinogen IX) 1.6e-06 ± 2e-07 M, Ki(Hemin) 2.3e-06 ± 2e-07 M
  Protoporphyrinogen IX + O2 => Protoporphyrin + H2O2; inhibited by Biliverdin; cofactor FAD; rate law Competitive inhibition; recombinant; pH 8.7; concentration(Protoporphyrinogen IX) 5e-07 ± 1.5e-05 M, concentration(FAD) 5e-06 M, Ki(Biliverdin) 4e-06 ± 7e-07 M, concentration(Biliverdin) 2e-06 ± 8e-06 M, Km(Protoporphyrinogen IX) 2.4e-06 ± 2e-07 M
  Protoporphyrinogen IX + O2 => H2O2 + Protoporphyrin; inhibited by Bilirubin; cofactor FAD; rate law Competitive inhibition; recombinant; pH 8.7; concentration(Protoporphyrinogen IX) 5e-07 ± 1.5e-05 M, Km(Protoporphyrinogen IX) 3.8e-06 ± 5e-07 M, concentration(FAD) 5e-06 M, concentration(Bilirubin) 2e-06 ± 8e-06 M, Ki(Bilirubin) 4.4e-06 ± 7e-07 M
Homo sapiens: protoporphyrinogen oxidase (EC 1.3.3.4), PPOX (P50336). Source: A continuous fluorimetric assay for protoporphyrinogen oxidase by monitoring porphyrin accumulation (PMID 16039600).
  O2 + Protoporphyrinogen IX => Protoporphyrin + H2O2; rate law Michaelis-Menten; recombinant; pH 8, 37 °C; concentration(unknown compound) 5e-08 M, Vmax 0.095 ± 0.003333 M s^-1 M^-1, concentration(Protoporphyrinogen IX) 8e-07 to 1.06e-05 M, Km(Protoporphyrinogen IX) 3.8e-06 ± 3e-07 M
  O2 + Protoporphyrinogen IX => Protoporphyrin + H2O2; inhibited by Acifluorfen; rate law Competitive inhibition; recombinant; pH 8, 37 °C; concentration(unknown compound) 5e-08 M, concentration(Protoporphyrinogen IX) 6.9e-06 M, concentration(Acifluorfen) 0 to 0.001 M, Ki(Acifluorfen) 5.3e-07 M, IC50(Acifluorfen) 1.48e-06 ± 2e-07 M
Myxococcus xanthus: protoporphyrinogen oxidase (EC 1.3.3.4), pgoX (P56601). Source: A continuous fluorimetric assay for protoporphyrinogen oxidase by monitoring porphyrin accumulation (PMID 16039600).
  O2 + Protoporphyrinogen IX => Protoporphyrin + H2O2; rate law Michaelis-Menten; recombinant; pH 8, 37 °C; concentration(unknown compound) 5e-08 M, concentration(Protoporphyrinogen IX) 8e-07 to 1.06e-05 M, Vmax 0.05167 ± 0.003333 M s^-1 M^-1, Km(Protoporphyrinogen IX) 3.6e-06 ± 5e-07 M
Myxococcus xanthus: protoporphyrinogen oxidase (EC 1.3.3.4), pgoX (P56601). Source: Protoporphyrinogen oxidase of Myxococcus xanthus. Expression, purification, and characterization of the cloned enzyme (PMID 8621504).
  O2 + Protoporphyrinogen IX => Protoporphyrin + H2O2; recombinant; pH 7.4, 37 °C; kcat 0.08667 s^-1, Km(Protoporphyrinogen IX) 1.6e-06 M
Saccharomyces cerevisiae: protoporphyrinogen oxidase (EC 1.3.3.4), HEM14 (P40012). Source: The enzymic conversion of protoporphyrinogen IX to protoporphyrin IX. Protoporphyrinogen oxidase activity in mitochondrial extracts of Saccharomyces cerevisiae (PMID 234450).
  Protoporphyrinogen IX + O2 => Protoporphyrin + H2O2; rate law Michaelis-Menten; pH 7.45, 25 °C; concentration(Protoporphyrinogen IX) 0 to 5e-05 M, Km(Protoporphyrinogen IX) 4.8e-06 M
  Protoporphyrinogen IX + O2 => Protoporphyrin + H2O2; inhibited by Hemin
  O2 + Protoporphyrinogen IX => Protoporphyrin + H2O2; inhibited by Heme